A KEGG ortholog group

Reactions catalysed
- Fraxetin + [Reduced NADPH---hemoprotein reductase] + Oxygen <=> Sideretin + [Oxidized NADPH---hemoprotein reductase] + H2O (R12223)

Pathways
- Biosynthesis of various plant secondary metabolites (map00999)
- Biosynthesis of secondary metabolites (map01110)

Functional classification
- KEGG Orthology (KO) > Brite Hierarchies > Protein families: metabolism > Cytochrome P450
- Enzymes > 1. Oxidoreductases > 1.14  Acting on paired donors, with incorporation or reduction of molecular oxygen > 1.14.14  With reduced flavin or flavoprotein as one donor, and incorporation of one atom of oxygen into the other donor > 1.14.14.164  this ortholog
- Cytochrome P450 > Cytochrome P450, plant type > CYP82 family

This ortholog is fraxetin 5-hydroxylase.
KEGG ortholog K23136
Symbol: CYP82C4
EC: 1.14.14.164

Genes in model organisms
- Arabidopsis thaliana (thale cress): CYP82C4

Cross-references
- GO: 0106144

References
- Rajniak J et al. Biosynthesis of redox-active metabolites in response to iron deficiency in plants. Nat Chem Biol 14:442-450 (2018) doi:10.1038/s41589-018-0019-2
